Complex: PRLR complex, short form (S1b)
Species: Homo sapiens
Database: CORUM
Description: The process of receptor dimerization can be either constitutive or ligand dependent. The receptor dimer appears in variant (alternatively spliced) forms: as heterodimer long form (LF, 622 aa) - short form (SF) S1a (376 aa) or S1b (288 aa) and homodimers LF - LF, SF - SF. The LF and both SFs of the hPRLR formed homodimers under nonreducing conditions, independently of PRL, but formed only monomers under reducing conditions. Although SF homodimers and their heterodimers with LF mediate JAK2 activation, the SF heterodimer partner lacks cytoplasmic sequences essential for activation of the JAK2/signal transducer and activator of transcription 5 pathway. This prevents the heterodimeric LF from mediating activation of PRL-induced genes (PMID: 16556730). PRLR (short form 1b, S1b, 288 aa) is a splice variant/isoform of PRLR.
Synonyms: PRLR homodimer, short form (S1b)
Functions: prolactin receptor activity; prolactin receptor binding; cell surface; protein homodimerization activity; activation of Janus kinase activity
Cell line: HEK293 cells
Purification: bioluminescence resonance energy transfer; coimmunoprecipitation; far western blotting
Reference: PMID 16556730

Subunits (1):
- PRLR (prolactin receptor): Prolactin receptor; 2 copies
